GPR15: pathway-derived functional interactions
Reactome functional interaction network. Organism: Homo sapiens.

GPR15 is acted on by [catalysis, same complex, shared input] GNAS, GNB1, GNG2.
GPR15 is acted on by [catalysis, shared input] ADORA2B.